Pathway: dTTP biosynthesis
Organism: Rickettsia bellii (strain RML369-C)

Class: Pyrimidine metabolism

Member: Flavin-dependent thymidylate synthase, gene thyX (RBE_0275), UniProt Q1RJV8, EC 2.1.1.148
  dUMP + (6R)-5,10-methylene-5,6,7,8-tetrahydrofolate + NADPH + H(+) = dTMP + (6S)-5,6,7,8-tetrahydrofolate + NADP(+) [RHEA:29043]
  Cofactors: FAD
  Function: Catalyzes the reductive methylation of 2'-deoxyuridine-5'-monophosphate (dUMP) to 2'-deoxythymidine-5'-monophosphate (dTMP) while utilizing 5,10-methylenetetrahydrofolate (mTHF) as the methyl donor, and NADPH and FADH(2) as the reductant.
  Evidence for the pathway: by sequence model
